Reaction: Aldoxime <-> H2O + Acetonitrile (SABIO-RK)

Pseudomonas chlororaphis: aliphatic aldoxime dehydratase (EC 4.99.1.5), oxdA (Q7WSJ4). Source: Novel aldoxime dehydratase involved in carbon-nitrogen triple bond synthesis of Pseudomonas chlororaphis B23. Sequencing, gene expression, purification, and characterization (PMID 12773527).
  Aldoxime => H2O + Acetonitrile; recombinant; pH 7, 30 °C; kcat/Km(Aldoxime) 8.5 M^-1 s^-1, concentration(unknown compound) 0.0025 mg/ml, concentration(Aldoxime) 0 to 0.005 M, kcat 0.09333 s^-1, Km(Aldoxime) 0.011 M